ECM-receptor interaction
Organism: Homo sapiens
Source: Cellinker, type

Members (158):
- ACAN, AGRN, BCAM, BGN, CALR, CATSPER1, CD151, CD36, CD44, CD47, CD93, CLDN2, CNTFR, CNTN1, COL10A1, COL13A1, COL14A1, COL18A1, COL1A1, COL1A2, COL2A1, COL3A1, COL4A1, COL4A2, COL4A3, COL4A4, COL4A5, COL4A6, COL5A1, COL5A2, COL5A3, COL8A1, COL8A2, COL9A1, COL9A2, COL9A3, COLQ, COMP, CTHRC1, DAG1, DDR1, DDR2, EFEMP1, EFEMP2, EGFR, ENG, EPHB2, ERBB4, F2R, FGFR1
- FN1, FZD1, FZD10, FZD3, FZD4, FZD5, FZD6, FZD7, GP1BA, GP1BB, GP5, GP9, GPC1, GPC4, HAS1, HSPG2, ITGA1, ITGA2, ITGA2B, ITGA4, ITGA5, ITGA6, ITGA7, ITGA9, ITGAV, ITGB1, ITGB3, ITGB5, ITGB6, KDR, KRTAP4-12, LAIR1, LAMA1, LAMA2, LAMA3, LAMA4, LAMA5, LAMB1, LAMC2, LDLR, LGALS1, LINGO1, LPL, LRP1, LRP2, LRP4, LRP5, LRP8, MAG, MATN1
- MEPE, MERTK, MFAP2, MFAP5, MMP13, MMP2, MMP7, MMP9, MPL, MTNR1A, MUSK, MYOC, NID1, NID2, NOTCH1, NOTCH3, NT5E, PDGFRB, PHEX, PLAUR, PLSCR4, PTPRB, PTPRC, PTPRF, PTPRS, PVR, RELN, ROR2, RPSA, SCARF1, SDC1, SDC2, SDC3, SDC4, SELE, SELL, SELP, SELPLG, TFPI, THBS1, THBS2, THBS3, THBS4, TLR2, TLR3, TLR4, TLR6, TMPRSS6, TNC, TNFRSF10A
- TNFRSF11B, TNR, TSHR, VCAM1, VCAN, VLDLR, VTN, ZP3